lead acetate
Gallus gallus, Comparative Toxicogenomics Database, MeSH C008261

Lead acetate results in increased expression of mRNA:
- DIO1, DIO2, DIO3, GPX1, GPX2, GPX4, LITAF, MSRB1, NFKB1, NOS2, PRXL2A, PTGS2, SELENOF, SELENOH, SELENOI, SELENOK, SELENOM, SELENON, SELENOO, SELENOP1, SELENOS, SELENOT, SELENOW, SEPHS2, TXNRD1, TXNRD2, TXNRD3 (PMID 28213321)

Lead acetate results in decreased activity of protein:
- PTHLH, TGFB1 (PMID 12168672)
- LYZ (PMID 22581110)

Lead acetate results in decreased expression of mRNA:
- COL10A1 (PMID 12168672)

Lead acetate results in increased expression of protein:
- NOS2 (PMID 28213321)

Interactions in context:
- [lead acetate co-treated with TGFB1 protein] results in increased expression of BMP6 mRNA (PMID 12168672)
- lead acetate inhibits the reaction [PTHLH protein results in decreased expression of COL10A1 mRNA] (PMID 12168672)
- lead acetate inhibits the reaction [TGFB1 protein results in decreased expression of COL10A1 mRNA] (PMID 12168672)
- TGFB1 protein inhibits the reaction [lead acetate results in decreased expression of COL10A1 mRNA] (PMID 12168672)
- [Sodium Selenite co-treated with lead acetate] results in increased expression of DIO1 mRNA (PMID 28213321)
- [Sodium Selenite co-treated with lead acetate] results in increased expression of DIO2 mRNA (PMID 28213321)
- [Sodium Selenite co-treated with lead acetate] results in increased expression of DIO3 mRNA (PMID 28213321)
- [Sodium Selenite co-treated with lead acetate] results in increased expression of GPX2 mRNA (PMID 28213321)
- [Sodium Selenite co-treated with lead acetate] results in increased expression of GPX4 mRNA (PMID 28213321)
- Sodium Selenite inhibits the reaction [lead acetate results in increased expression of LITAF mRNA] (PMID 28213321)
- [Sodium Selenite co-treated with lead acetate] results in increased expression of MSRB1 mRNA (PMID 28213321)
- Sodium Selenite inhibits the reaction [lead acetate results in increased expression of NFKB1 mRNA] (PMID 28213321)
- Sodium Selenite inhibits the reaction [lead acetate results in increased expression of NOS2 protein] (PMID 28213321)
- [Sodium Selenite co-treated with lead acetate] results in increased expression of PRXL2A mRNA (PMID 28213321)
- Sodium Selenite inhibits the reaction [lead acetate results in increased expression of PTGS2 mRNA] (PMID 28213321)
- [Sodium Selenite co-treated with lead acetate] results in increased expression of SELENOF mRNA (PMID 28213321)
- [Sodium Selenite co-treated with lead acetate] results in increased expression of SELENOH mRNA (PMID 28213321)
- [Sodium Selenite co-treated with lead acetate] results in increased expression of SELENOK mRNA (PMID 28213321)
- [Sodium Selenite co-treated with lead acetate] results in increased expression of SELENOM mRNA (PMID 28213321)
- [Sodium Selenite co-treated with lead acetate] results in increased expression of SELENOO mRNA (PMID 28213321)
- [Sodium Selenite co-treated with lead acetate] results in increased expression of SELENOP1 mRNA (PMID 28213321)
- [Sodium Selenite co-treated with lead acetate] results in increased expression of SELENOS mRNA (PMID 28213321)
- [Sodium Selenite co-treated with lead acetate] results in increased expression of SEPHS2 mRNA (PMID 28213321)
- [Sodium Selenite co-treated with lead acetate] results in increased expression of TXNRD1 mRNA (PMID 28213321)
- [Sodium Selenite co-treated with lead acetate] results in increased expression of TXNRD2 mRNA (PMID 28213321)
- [Sodium Selenite co-treated with lead acetate] results in increased expression of TXNRD3 mRNA (PMID 28213321)
